EST2 (SGD:S000004310)
Organism: Saccharomyces cerevisiae S288C
Type: Gene Ontology causal activity model

Annotated activities:
- EST2 acts in telomere maintenance via telomerase [direct assay: PMID 10898986]
- EST2 has telomerase activity [mutant phenotype: PMID 9110970]
- EST2 has telomeric repeat DNA binding [direct assay: PMID 17656141]
Other statements:
- EST2 (contributes to telomerase activity) [direct assay: PMID 15813705]
- EST2 (located in nucleolus) [direct assay: PMID 12101098]
- EST2 (located in nucleus) [direct assay: PMID 12101098]
- EST2 (part of telomerase catalytic core complex) [direct assay: PMID 15813705]
- EST2 (part of telomerase holoenzyme complex) [direct assay: PMID 10898986]